Curated chemical-gene interactions, Comparative Toxicogenomics Database
Organism: Mus musculus

The compound results in increased expression of mRNA:
- Gck, Selenoh, Srebf1 (PMID 28810182)

The compound results in decreased secretion of protein:
- Ifng, Il4 (PMID 24218229)

The compound results in decreased expression of protein:
- Pcna (PMID 17431106)
- Trp53 (PMID 20659492)

The compound results in increased activity of protein:
- Gpx1 (PMID 20659492)

The compound results in decreased methylation of exon:
- Srebf1 (PMID 28810182)

Interactions in context:
- [the compound co-treated with deoxynivalenol] results in increased expression of AKR1B7 mRNA (PMID 38040082)
- the compound inhibits the reaction [Selenium deficiency results in increased expression of ALOX15 protein] (PMID 34970773)
- the compound inhibits the reaction [deoxynivalenol results in decreased expression of BCL2 protein] (PMID 38040082)
- the compound inhibits the reaction [deoxynivalenol results in decreased expression of BECN1 protein] (PMID 38040082)
- [the compound co-treated with deoxynivalenol] results in increased expression of DGKG mRNA (PMID 38040082)
- [the compound co-treated with deoxynivalenol] results in increased expression of DGKI mRNA (PMID 38040082)
- the compound inhibits the reaction [Diethylhexyl Phthalate results in decreased activity of GPX1 protein] (PMID 20659492)
- the compound inhibits the reaction [mono-(2-ethylhexyl)phthalate results in decreased activity of GPX1 protein] (PMID 20659492)
- the compound inhibits the reaction [deoxynivalenol results in decreased expression of GPX4 protein] (PMID 38040082)
- the compound inhibits the reaction [Selenium deficiency results in decreased expression of GPX4 protein] (PMID 34970773)
- the compound inhibits the reaction [deoxynivalenol results in increased expression of HIF1A protein] (PMID 38040082)
- the compound inhibits the reaction [deoxynivalenol results in increased expression of HMOX1 protein] (PMID 38040082)
- the compound inhibits the reaction [sodium arsenite results in decreased secretion of IFNG protein] (PMID 24218229)
- the compound inhibits the reaction [sodium arsenite results in decreased secretion of IL4 protein] (PMID 24218229)
- the compound inhibits the reaction [deoxynivalenol results in increased expression of KEAP1 protein] (PMID 38040082)
- the compound inhibits the reaction [deoxynivalenol results in decreased expression of LPCAT3 protein] (PMID 38040082)
- the compound inhibits the reaction [deoxynivalenol results in decreased expression of MAP1LC3B protein] (PMID 38040082)
- the compound inhibits the reaction [deoxynivalenol results in increased expression of NFE2L2 protein] (PMID 38040082)
- [the compound co-treated with deoxynivalenol] results in increased expression of PLGRKT mRNA (PMID 38040082)
- [the compound co-treated with deoxynivalenol] results in increased expression of PPARG mRNA (PMID 38040082)
- SLC6A19 protein results in increased uptake of the compound (PMID 18845132)
- SLC6A20B protein results in increased uptake of the compound (PMID 18845132)
- Diethylhexyl Phthalate inhibits the reaction [the compound results in decreased expression of TRP53 protein] (PMID 20659492)
- the compound inhibits the reaction [mono-(2-ethylhexyl)phthalate results in increased expression of TRP53 protein] (PMID 20659492)

Effects on cell and tissue processes:
- [the compound co-treated with deoxynivalenol] affects arachidonic acid metabolic process, in Liver (PMID 38040082)
- [the compound co-treated with deoxynivalenol] affects cell redox homeostasis, in Liver (PMID 38040082)
- the compound inhibits the reaction [sodium arsenite affects glutathione metabolic process], in Liver (PMID 24218229)
- the compound inhibits the reaction [deoxynivalenol results in increased lipid import into cell], in Liver (PMID 38040082)
- [sodium arsenite co-treated with the compound] results in increased membrane lipid catabolic process, in Liver (PMID 24218229)
- the compound inhibits the reaction [sodium arsenite affects negative regulation of cell population proliferation], in Spleen, Lymphocytes, Cells, Cultured (PMID 24218229)
- the compound inhibits the reaction [sodium arsenite affects negative regulation of interleukin-12 production], in Spleen, Lymphocytes, Cells, Cultured (PMID 24218229)
- the compound affects negative regulation of interleukin-4 production, in Spleen, Lymphocytes, Cells, Cultured (PMID 24218229)
- the compound inhibits the reaction [sodium arsenite affects negative regulation of interleukin-4 production], in Spleen, Lymphocytes, Cells, Cultured (PMID 24218229)
- [the compound co-treated with deoxynivalenol] results in increased negative regulation of lipid catabolic process, in Liver (PMID 38040082)
- the compound affects negative regulation of type II interferon production, in Spleen, Lymphocytes, Cells, Cultured (PMID 24218229)
- the compound inhibits the reaction [sodium arsenite affects negative regulation of type II interferon production], in Spleen, Lymphocytes, Cells, Cultured (PMID 24218229)
- the compound inhibits the reaction [Selenium deficiency results in increased positive regulation of apoptotic process], in Spermatozoa (PMID 34970773)
- the compound inhibits the reaction [Selenium deficiency results in decreased positive regulation of cell population proliferation], in Spermatozoa (PMID 34970773)
- [the compound co-treated with deoxynivalenol] affects protein digestion, in Liver (PMID 38040082)
- [the compound co-treated with deoxynivalenol] affects regulation of gluconeogenesis, in Liver (PMID 38040082)
- [the compound co-treated with deoxynivalenol] affects regulation of glycolytic process, in Liver (PMID 38040082)
- the compound results in decreased response to sodium arsenite, in Liver (PMID 24218229)
- the compound results in decreased response to sodium arsenite, in Spleen, Lymphocytes, Cells, Cultured (PMID 24218229)

Compound: Selenomethionine (MeSH D012645)
